S-methyl-5-thio-α-D-ribose 1-phosphate degradation

Organism: Synechococcus elongatus PCC 7942
Source: SynelCyc 26.5

Reaction steps:
1. S-methyl-5-thio-α-D-ribose 1-phosphate => 5-methylthioribulose 1-phosphate (EC 5.3.1.23; 5.3.1.23-RXN)
   enzyme: Methylthioribose-1-phosphate isomerase, encoded by mtnA (SYNPCC7942_1992)
2. 5-methylthioribulose 1-phosphate => 5-(methylthio)-2,3-dioxopentyl 1-phosphate + H2O (EC 4.2.1.109; R145-RXN)
   enzyme: 2,3-diketo-5-methylthio-1-phosphopentane synthetase, encoded by mtnB (SYNPCC7942_1993); located in cytosol; evidence: computational
3. 5-(methylthio)-2,3-dioxopentyl 1-phosphate => H+ + 2-hydroxy-5-(methylthio)-3-oxopent-1-enyl 1-phosphate (EC 5.3.2.5; R82-RXN)
   enzyme: 2,3-diketo-5-methylthiopentyl-1-phosphate enolase, encoded by mtnC (SYNPCC7942_1994); evidence: computational, PMID 15189570
4. 2-hydroxy-5-(methylthio)-3-oxopent-1-enyl 1-phosphate + H2O => 1,2-dihydroxy-5-(methylthio)pent-1-en-3-one + phosphate (EC 3.1.3.87; R83-RXN)
   enzyme: 2-hydroxy-3-keto-5-methylthiopentenyl-1-phosphate phosphatase, encoded by mtnX (SYNPCC7942_0510)
   enzyme: 2-hydroxy-3-keto-5-methylthio-phosphopentene phosphatase, encoded by mtnC (SYNPCC7942_1994); evidence: computational, PMID 15189570
5. 1,2-dihydroxy-5-(methylthio)pent-1-en-3-one + oxygen => H+ + 2-oxo-4-methylthiobutanoate + formate (EC 1.13.11.54; R147-RXN; spontaneous)
6. 2-oxo-4-methylthiobutanoate + L-glutamine <=> L-methionine + 2-oxoglutaramate (EC 2.6.1; RXN-15650)
   no enzyme is linked to this step in the database
7. 2-oxoglutaramate + H2O => 2-oxoglutarate + ammonium (EC 3.5.1.111; RXN-13072)
   no enzyme is linked to this step in the database

Genes (4): mtnA, mtnB, mtnC, mtnX

Identifier: PWY-4361
Pathway class: S-methyl-5-thio-α-D-ribose 1-phosphate Degradation
Linked pathways: S-methyl-5-thio-α-D-ribose 1-phosphate -> S-methyl-5'-thioadenosine degradation II; L-methionine -> S-adenosyl-L-methionine biosynthesis
